Atypical NF-kappaB pathway
Signed pathway graph from NCI-PID. Organism: Homo sapiens.

I kappa B alpha/PIK3R1 is a complex of PI3K, NF kappa B1 p50/RelA/I kappa B alpha
PIK3CA is released or formed from PI3K, NF kappa B1 p50/RelA/I kappa B alpha
CK2 activates or gives rise to (+) ARRB2
IKBKB activates or gives rise to (+) NF kappa B1 p50 dimer; NFKB1
MAPK14 activates or gives rise to (+) ARRB2
BCL3/RelA is a complex of RELA, BCL3
NF kappa B1 p105/RelA is a complex of RELA, NFKB1
NF kappa B1 p105/RelA activates or gives rise to (+) NF kappa B1 p50/RelA
response to UV activates or gives rise to (+) ARRB2
NF kappa B1 p50/RelA/I kappa B alpha/beta Arrestin2 is a complex of NF kappa B1 p50/RelA/I kappa B alpha, ARRB2
NF kappa B1 p50/RelA/I kappa B alpha/beta Arrestin2 activates or gives rise to (+) NF kappa B1 p50/RelA/I kappa B alpha/beta Arrestin2
NF kappa B1 p50/RelA/I kappa B alpha/beta Arrestin2 promotes (+) cell death (process)
NF kappa B1 p50/RelA is a complex of MAPK14, CK2, response to UV, PI3K, NF kappa B1 p50/RelA/I kappa B alpha
NF kappa B1 p50/RelA activates or gives rise to (+) NF kappa B1 p50/RelA
NF kappa B1 p50/RelA promotes (+) positive regulation of anti-apoptosis (process)
NF kappa B1 p105/c-Rel activates or gives rise to (+) NF kappa B1 p50/c-Rel
NF kappa B1 p105/p50 is a complex of beta TrCP1/SCF ubiquitin ligase complex, NFKB1
NF kappa B1 p105/p50 activates or gives rise to (+) NF kappa B1 p50 dimer
NF kappa B1 p105/p50 promotes (+) degradation (process)
NF kappa B1 p50 dimer activates or gives rise to (+) NF kappa B1 p50 dimer
BCL3/NF kappa B1 p50 is a complex of NF kappa B1 p50 dimer, BCL3
NFKBIA is released or formed from LCK, SRC, SYK, response to oxidative stress, NF kappa B1 p50/RelA/I kappa B alpha
NFKBIA promotes (+) degradation (process)

Genes (12): ARRB2, BCL3, IKBKB, LCK, MAPK14, NFKB1, NFKBIA, PIK3CA, PIK3R1, RELA, SRC, SYK